EC 4.1.2.n2 (SABIO-RK enzyme)
Class: Lyases > Carbon-carbon lyases > Aldehyde-lyases

Reactions measured:
- 2-Hydroxy-3-methylhexadecanoyl-CoA <-> Formyl-CoA + 2-Methylpentadecanal